Reaction: PMF [side 1] + (E)-4-coumarate [side 1] + H2O [side 2] = PMF [side 2] + (E)-4-coumarate [side 2] + H2O [side 1]
Mass and charge balanced. Transport between compartments.
Compounds:
- PMF (MNXM01; mnx:PMF), H, charge 1, SMILES [H+]
- (E)-4-coumarate (MNXM1370019; chebi:12876), C9H7O3, charge -1, SMILES O=C([O-])/C=C/C1=CC=C(O)C=C1
- H2O (WATER; mnx:WATER), H2O, charge 0, SMILES [H]O[H]

The same reaction in each source database:
- BiGG: Hydroxide ion HO [cytosol] + Trans 4 Hydroxycinnamate C9H7O3 [extracellular] = Trans 4 Hydroxycinnamate C9H7O3 [cytosol] + Hydroxide ion HO [extracellular]
- VMH: trans-4-coumarate [cytosol] + hydroxide ion [extracellular] => hydroxide ion [cytosol] + trans-4-coumarate [extracellular]

Names: Transport of Trans-4-Coumarate, Extracellular

Source identifiers: BiGG T4HCINNMte, VMH T4HCINNMte
MetaNetX MNXR162805
